Pathway figure: Recommendations for Vaccination in Children with Atopic Dermatitis Treated with Dupilumab: A Consensus Meeting, 2020
Paper: Recommendations for Vaccination in Children with Atopic Dermatitis Treated with Dupilumab: A Consensus Meeting, 2020. Sylvia A. Martinez-Cabriales, et al. Am J Clin Dermatol. 2021;22(4):443-455. PMC8169786, F1
Candidate Homo sapiens genes, from OCR of the figure and alias matching: CD80, CD86, CD28, CD4, STAT4, STAT6, GATA3, BCR, IL4R

Caption: Vaccine response and the potential impact of dupilumab. Dupilumab is a human (IgG4) monoclonal antibody anti-IL-4 receptor that blocks the α-subunit shared by IL‐4R receptor type I and II, decreasing the signal induced by IL-4 and IL-13. a T cell-dependent response vaccines generate humoral and cellular responses with immune memory. After recognition of the antigen, APCs (B cells, macrophages, or DCs) present the processed antigen to naive T cells via peptide-MHC II. Co-stimulation between B7 ligands (CD80/CD86) and CD28 on the T cell is required. The type of pathogen determines the cytokine environment, which dictates the development of a specific T cell phenotype. IL-12, secreted by the DC in response to virus infection or intracellular bacteria, promotes polarization towards the TH1 pathway, which secretes IFNγ and activates CD8 + CTLs and phagocytic cells and inhibits TH2 development. In contrast, IL-4 initiates polarization to TH2 pathways and inhibits TH1 development. Via activation of STAT6 and GATA3, IL-4 promotes gene expression of IL‐4, IL‐5, and IL‐13. APCs trigger a TH2 cell response in the presence of thymic stromal lymphopoietin, IL-25, and IL-33 produced by epithelial cells. TH2 responses drive B cell activation, requiring co‐stimulatory signals through the CD40–CD40L (CD154) from the TH cell and leading to differentiation into a plasma cell, isotype class switching, antibody secretion and clonal expansion of memory B cells. IL-4 acts as a B cell growth factor, and IL-6 assists in maturation of the antibody response. Theoretically, blocking IL-4 does not impair response to viral infection. b Polysaccharide vaccines elicit a T cell–independent response. The antigen directly interacts with B cells, producing antibodies limited to IgM without immunologic memory. Live bacteria: BCG. Live virus: influenza (intranasal), measles, mumps, oral polio, rotavirus, rubella, varicella zoster, yellow fever. Killed virus: inactivated poliovirus. PS conjugated: Haemophilus influenzae type B, meningococcal and pneumococcal conjugated. Protein: acellular pertussis, diphtheria, hepatitis B, human papillomavirus, influenza, tetanus. Ab antibody, aB cell activated B cell, Ag antigen, APC antigen presentation cell, BCG bacille Calmette-Guerin, BCR B cell receptor, CTL cytotoxic T lymphocytes, DC dendritic cell, IFN interferon, Ig immunoglobulin, IL interleukin, m B cell memory B cell, m CD8 + T cell memory T cell, mDC mature dendritic cell, MHC major histocompatibility complex, PS polysaccharide, TH T helper, TNF tumor necrosis factor, TCR T cell receptor, TGF transforming growth factor. Created with BioRender.com
